FMO4 (Homo sapiens): relations recorded in Recon X
These relations were computed from reaction records, so a cited paper may support only one of the underlying steps.

FMO4 controls consumption of selenomethionine.
FMO4 controls production of Selenomethionine se-oxide.